BW373U86
Type: synthetic organic

Targets:
- δ receptor [Oprd1] (agonist; pKi 8.7; rat; PMID 8246159)
- δ receptor [OPRD1] (agonist, selective; pKi 9.5; human; PMID 18788723)
- κ receptor [Oprk1] (agonist; pKi 7.5; rat; PMID 8246159)
- κ receptor [OPRK1] (agonist; pKi 6.9; human; PMID 18788723)
- μ receptor [OPRM1] (agonist; pKi 6.6; human; PMID 18788723)
- μ receptor [Oprm1] (agonist; pKi 7.8; rat; PMID 8246159)